Heptanal (cpd10089) in ModelSEED biochemistry

formula C7H14O, charge 0, mass 114.0; SMILES CCCCCCC=O; InChIKey FXHGMKSSBGDXIY-UHFFFAOYSA-N

Synonyms: 1-heptanal; aldehyde C-7; enanthal; enanthaldehyde; enanthic aldehyde; heptaldehyde; heptanaldehyde; heptyl aldehyde

KEGG C14390; MetaCyc CPD-7620; ChEBI 34787; BiGG hpal

Formed in:
- NADP + heptanol <=> NADPH + H+ + Heptanal (rxn36094, EC 1.1.1.71)
- NAD + heptanol <=> NADH + H+ + Heptanal (rxn36095, EC 1.1.1.71)
- O2 + 2-Oxoglutarate + heptyl sulfate => CO2 + Succinate + Sulfate + H+ + Heptanal (rxn55933)
- ATP + NADPH + H+ + HPA <=> NADP + PPi + AMP + Heptanal (rxn56629)
Consumed in:
- H2O + NAD + Heptanal => NADH + 2 H+ + HPA (rxn09974, EC 1.2.1.5)
- H2O + O2 + Heptanal => H2O2 + H+ + HPA (rxn19119, EC 1.2.3.1)
- H2O + Heptanal => Formate + H+ + Hexane (rxn23544, EC 4.1.99.-)
- O2 + Heptanal => H2O2 + HPA (rxn30947)
- H2O + NADP + Heptanal => NADPH + 2 H+ + HPA (rxn36514, EC 1.2.1.5)
- H2O + NADP + Heptanal => NADPH + 10 H+ + Benzoate (rxn38035, EC 1.2.1.5)
- H2O + NAD + Heptanal => NADH + 10 H+ + Benzoate (rxn38036, EC 1.2.1.5)
- NADPH + Heptanal => NADP + 7 H+ + Phenylcarbinol (rxn39025, EC 1.1.1.71)
- NADH + Heptanal => NAD + 7 H+ + Phenylcarbinol (rxn39026, EC 1.1.1.71)